Thiol:disulfide interchange protein DsbG (dsbG, b0604, UniProt P77202)

Organism: Escherichia coli K-12 MG1655
Location: Periplasm
General function: Posttranslational modification, protein turnover, chaperones
Specific function: Involved in disulfide bond formation. DsbG and DsbC are part of a periplasmic reducing system that controls the level of cysteine sulfenylation, and provides reducing equivalents to rescue oxidatively damaged secreted proteins such as ErfK, YbiS and YnhG. Probably also functions as a disulfide isomerase with a narrower substrate specificity than DsbC. DsbG is maintained in a reduced state by DsbD. Displays chaperone activity in both redox states in vitro

Reactions
fused thiol:disulfide interchange protein (reduced) + periplasmic disulfide isomerase/thiol-disulphide oxidase (oxidized) => fused thiol:disulfide interchange protein (oxidized) + periplasmic disulfide isomerase/thiol-disulphide oxidase (reduced)
periplasmic disulfide isomerase/thiol-disulphide oxidase (oxidized) + 2 Glutathione => periplasmic disulfide isomerase/thiol-disulphide oxidase (reduced) + Glutathione disulfide

Metabolites
Glutathione; Glutathione disulfide

References
PMID 9383195, PMID 10075670, PMID 9278503, PMID 19965429, PMID 16738553, PMID 15184683, PMID 8905232, PMID 10788443, PMID 9654144, PMID 17372350